dimethyl sulfoxide reductase membrane subunit
KEGG ortholog K00185
Symbol: dmsC

Reactions catalysed:
Dimethyl sulfide + Menaquinone + H2O <=> Dimethyl sulfoxide + Menaquinol (R09501)

Pathways:
Sulfur metabolism (map00920)
Metabolic pathways (map01100)
Microbial metabolism in diverse environments (map01120)

Functional classification:
KEGG Orthology (KO) > Brite Hierarchies > Protein families: signaling and cellular processes > Transporters
Transporters > Other transporters > Transmembrane electron carriers

Cross-references:
COG: COG5557
TC: 5.A.3.3.3

References:
Muller JA and DasSarma S. Genomic analysis of anaerobic respiration in the archaeon Halobacterium sp. strain NRC-1: dimethyl sulfoxide and trimethylamine N-oxide as terminal electron  acceptors. J Bacteriol 187:1659-67 (2005) doi:10.1128/JB.187.5.1659-1667.2005
